Pathway figure: Ion transport regulation by mTORC2 and SGK1 in renal principal cells
Paper: Regulation of the epithelial Na+ channel by the mTORC2/SGK1 pathway. Florian Lang, et al. Nephrol Dial Transplant. 2016 Feb;31(2):200-205. PMC6281043, F1

Caption: Ion transport regulation by mTORC2 and SGK1 in renal principal cells. Principal cells respond to a variety of hormonal and non-hormonal stimuli to control Na+ and K+ transport. Aldosterone acts through the mineralocorticoid receptor (MR) to alter expression of various targets that modulate ion transport, notably the serum and glucocorticoid inducible kinase SGK1 and the small chaperone GILZ1 (Glucocorticoid-inducible leucine zipper protein 1). Other factors, such as insulin and angiotensin II act through the master kinases phosphatidylinositide 3-kinase (PI3K) and mTOR complex 2 (mTORC2) to stimulate SGK1 activity. mTORC2 directly phosphorylates SGK1 in its hydrophobic motif, while PI3K acts through PI3K-dependent kinase to phosphorylate SGK1 in its activation loop. Only when phosphorylated at both these sites is SGK1 fully active. SGK1 phosphorylates a variety of proteins, notably the ubiquitin ligase, Nedd4-2, which is an ENaC inhibitor. SGK1 phosphorylation triggers interaction of Nedd4-2 with 14-3-3 proteins, hence reducing ENaC internalization and degradation. ENaC surface expression and activity are governed by a multiprotein ENaC Regulatory Complex (ERC, not shown for simplicity), whose assembly at the plasma membrane is orchestrated by the scaffold protein CNK3 (Connector Enhancer of Kinase Suppressor of Ras Isoform 3), which is also MR-regulated. Electrogenic Na+ reabsorption via ENaC is balanced by K+ secretion and Cl− reabsorption through multiple pathways (not shown). N4-2: Nedd4-2; PDK1: phosphoinositide-dependent kinase-1; PIP2: Phosphatidylinositol-4,5 bisphosphate; PIP3: phosphatidylinositol-3,4,5 trisphosphate; PH: pleckstrin homology domain; Ub: ubiquitin; RTK: receptor tyrosine kinase; GPCR: G-protein coupled receptor; Yellow circles: phosphate groups; other abbreviations as in text.
